Candidate Homo sapiens genes, from OCR of the figure and alias matching: IL19, IL24, EPO, TPO

Caption: The JAK-STAT canonical signaling pathway. The specific cytokine binds to the transmembrane receptors type I o II. This binding causes the auto-phosphorylation of the receptor itself which summons cytosolic monomeric JAK proteins (1). Once recruited, JAKs phosphorylate the receptor (2), allowing, in turn, a second phosphorylation of STAT monomers (3,4). STATs dimerize (5) and translocate into the nucleus (6), activating the transcription of pro-inflammatory genes (7). (JAK: Janus kinase; STAT: JAK signal transducer and activator of transcription; IL: interleukin; G-CSF: granulocyte-colony-stimulating factor; TYK: tyrosine kinase; GH: growth hormone; EPO: erythropoietin; TPO: thrombopoietin; IFN: interferon).
Paper: JAK-Inhibitors for the Treatment of Rheumatoid Arthritis: A Focus on the Present and an Outlook on the Future. Jacopo Angelini, et al. Biomolecules. 2020 Jul;10(7):1002. PMC7408575, F2
Pathway figure: JAK-STAT canonical signaling pathway
